DET1 (SGD:S000002458)
Organism: Saccharomyces cerevisiae S288C
Type: Gene Ontology causal activity model

Annotated activities:
- DET1 has acid phosphatase activity [PMID 19753119]
- DET1 acts in intracellular sterol transport [PMID 19060182]
Other statements:
- DET1 (located in cytoplasm) [PMID 14562095]
- DET1 (located in nucleus) [PMID 14562095]